# LiuR regulon

Organism: Pseudomonas syringae pv. tomato str. DC3000
Source: RegPrecise 3
Regulator type: Transcription factor
Regulation mode: repressor
Size: 6 genes in 2 operons
Method: comparative genomics reconstruction; positions are relative to the first gene's start codon

Regulated operons:
Operon liuA-liuB-liuC-liuD
  Site: gTTTACGTTAACGTAAAG at 109 (score 6.5)
  liuA (PSPTO2739): Isovaleryl-CoA dehydrogenase (EC 1.3.99.10)
  liuB (PSPTO2738): Methylcrotonyl-CoA carboxylase carboxyl transferase subunit (EC 6.4.1.4)
  liuC (PSPTO2737): Methylglutaconyl-CoA hydratase (EC 4.2.1.18)
  liuD (PSPTO2736): Methylcrotonyl-CoA carboxylase biotin-containing subunit (EC 6.4.1.4)
Operon liuR-liuE
  Site: CTTGACGCTTACGTAAAG at -62 (score 5.7)
  liuR (PSPTO2743): Predicted transcriptional regulator LiuR of leucine degradation pathway, MerR family
  liuE (PSPTO2742): Hydroxymethylglutaryl-CoA lyase (EC 4.1.3.4)

Biological process: Branched-chain amino acid degradation
Regulator family: MerR
Regulator locus tag: PSPTO2743
Regulog: LiuR - Pseudomonadaceae
